Reduction, Progesterone synthesis
Key event 1692, AOP-Wiki

Level of organisation: Cellular
Upstream events: Antagonism,LH receptor
Downstream events: Decreased, Progesterone levels

Part of:
- Luteinizing hormone receptor antagonism leading to reproductive dysfunction (AOP 309, as key event)